Type: complex
Organism: Homo sapiens

Targets:
- [this complex] up-regulates Pyroptosis (phenotype) (indirect). PMID 30166988
- [this complex] up-regulates the activity of Caspase 1 complex (complex) by cleavage. PMID 30288079

Regulator: NLRC4 inflammasome
Identifier: SIGNOR-C223
Members: CASP1, NAIP, NLRC4, PYCARD